HIF-1-alpha transcription factor network

Organism: Homo sapiens
Source: NCI-Nature Pathway Interaction Database hif1_tfpathway

Steps (the source gives no order; links and order are inferred where one step's product is used by another):

Reaction 1: Gene expression
Product: CITED2
Positive regulators: HIF1A/ARNT [nucleus]
Where:
  HIF1A/ARNT = complex of HIF1A, ARNT
Evidence (PubMed): 9887100
Followed by: step 2

Reaction 2: Complex assembly
Inputs: HIF1A/ARNT [nucleus] + Cbp/p300 + HIF1A {inactive, hydroxylated residue [residue=N] at 803} [cytoplasm] + CITED2 + HDAC7
Outputs: HIF1A/ARNT/Cbp/p300 [nucleus] + Cbp/p300/CITED2 {inactive} + HIF1A {inactive, hydroxylated residue [residue=N] at 803} [cytoplasm] + HIF1A/ARNT/Cbp/p300/HDAC7 [nucleus]
Where:
  Cbp/p300 = any of p300 (EP300), CBP (CREBBP)
  HIF1A/ARNT/Cbp/p300 = complex of HIF1A, ARNT, Cbp/p300
  Cbp/p300/CITED2 {inactive} = complex of CITED2, Cbp/p300
  HIF1A/ARNT/Cbp/p300/HDAC7 = complex of HDAC7, HIF1A, ARNT, Cbp/p300
Evidence (PubMed): 9822602, 15280364, 8917528, 12042299, 11823643, 9887100
Followed by: step 3, step 5, step 6, step 7

Reaction 3: Complex assembly
Inputs: HIF1A/ARNT/Cbp/p300 + Src-1 (NCOA1)
Outputs: HIF1A/ARNT/Cbp/p300/Src-1
Compartment: nucleus
Where:
  HIF1A/ARNT/Cbp/p300/Src-1 = complex of HIF1A, Src-1 (NCOA1), ARNT, Cbp/p300
Evidence (PubMed): 10594042
Followed by: step 4

Reaction 4: Gene expression
Product: EPO
Compartment: extracellular region
Positive regulators: HIF1A/ARNT/Cbp/p300/Src-1 [nucleus]
Evidence (PubMed): 10353251, 8408001, 8917528, 10594042, 8663540

Reaction 5: Gene expression
Product: VEGFA
Positive regulators: HIF1A/ARNT/Cbp/p300/HDAC7 [nucleus]
Evidence (PubMed): 15280364, 14645546, 8917528, 8816435

Reaction 6: Gene expression
Product: LDHA
Positive regulators: HIF1A/ARNT/Cbp/p300 [nucleus] | CREB1
Evidence (PubMed): 9632793, 14645546, 8955077

Reaction 7: Gene expression
Product: GLUT1 (SLC2A1)
Positive regulators: HIF1A/ARNT/Cbp/p300/HDAC7 [nucleus]
Evidence (PubMed): 15280364, 9436976, 14645546

Reaction 8: Complex assembly
Inputs: SP1 [nucleus] + HIF1A/ARNT [nucleus] + SMAD3/SMAD4 {active}
Outputs: HIF1A/ARNT/SMAD3/SMAD4/SP1 {active} [nucleus]
Where:
  SMAD3/SMAD4 {active} = complex of Smad3 {O-phospho-L-serine at 423, O-phospho-L-serine at 425}, SMAD4
  HIF1A/ARNT/SMAD3/SMAD4/SP1 {active} = complex of HIF1A, Smad3 {O-phospho-L-serine at 423, O-phospho-L-serine at 425}, SMAD4, SP1, ARNT
Evidence (PubMed): 12228247
Followed by: step 9

Reaction 9: Gene expression
Product: ENG
Positive regulators: HIF1A/ARNT/SMAD3/SMAD4/SP1 {active} [nucleus]
Evidence (PubMed): 12228247

Reaction 10
Inputs: Cbp/p300
Outputs: Cbp/p300 {active}
Catalysed by: Akt1 {active, O-phospho-L-threonine at 308, O-phospho-L-serine at 473}
Positive regulators: the process response to hypoxia
Where:
  Cbp/p300 {active} = any of p300 (EP300), CBP (CREBBP)
Evidence (PubMed): 14612449
Followed by: step 12

Reaction 11
Inputs: HIF1A/ARNT
Outputs: HIF1A/ARNT {active}
Compartment: nucleus
Catalysed by: Akt1 {active, O-phospho-L-threonine at 308, O-phospho-L-serine at 473}
Positive regulators: the process response to hypoxia
Where:
  HIF1A/ARNT {active} = complex of HIF1A, ARNT
Evidence (PubMed): 14612449
Followed by: step 12

Reaction 12: Gene expression
Product: GCK
Positive regulators: HIF1A/ARNT {active} [nucleus] | HNF4 (HNF4A) | Cbp/p300 {active}
Evidence (PubMed): 14612449

Reaction 13: Gene expression
Product: HK1
Positive regulators: HIF1A/ARNT [nucleus]
Evidence (PubMed): 9436976

Reaction 14: Gene expression
Product: ADM
Positive regulators: HIF1A/ARNT [nucleus]
Evidence (PubMed): 14645546

Reaction 15: Gene expression
Product: CD73 (NT5E)
Positive regulators: HIF1A/ARNT [nucleus]
Evidence (PubMed): 12370277

Reaction 16: Gene expression
Product: CAIX (CA9)
Positive regulators: HIF1A/ARNT [nucleus] | SP1/3
Evidence (PubMed): 12615703

Reaction 17: Gene expression
Product: PFKFB3
Positive regulators: HIF1A/ARNT [nucleus]
Evidence (PubMed): 15466858

Reaction 18: Gene expression
Product: Leptin
Positive regulators: HIF1A/ARNT [nucleus]
Evidence (PubMed): 12215445

Reaction 19: Gene expression
Product: beta2 Integrin (ITGB2)
Positive regulators: HIF1A/ARNT [nucleus]
Evidence (PubMed): 15235127

Reaction 20: Gene expression
Product: PHD2 (EGLN1)
Positive regulators: HIF1A/ARNT [nucleus]
Evidence (PubMed): 15563275, 15104534

Reaction 21: Gene expression
Product: HK2
Positive regulators: HIF1A/ARNT [nucleus]
Evidence (PubMed): 9436976

Reaction 22: Gene expression
Product: DEC1 (BHLHE40)
Positive regulators: HIF1A/ARNT [nucleus]
Evidence (PubMed): 12354771

Reaction 23: Gene expression
Product: ADRP (PLIN2)
Positive regulators: HIF1A/ARNT [nucleus]
Evidence (PubMed): 14645546

Reaction 24: Gene expression
Product: NPM1
Positive regulators: HIF1A/ARNT [nucleus]
Evidence (PubMed): 15310764

Reaction 25: Gene expression
Product: SDF1 (CXCL12)
Positive regulators: HIF1A/ARNT [nucleus]
Evidence (PubMed): 15235597

Reaction 26: Gene expression
Product: PFKL
Positive regulators: HIF1A/ARNT [nucleus]
Evidence (PubMed): 8089148

Reaction 27: Gene expression
Product: PHD3 (EGLN3)
Positive regulators: HIF1A/ARNT [nucleus]
Evidence (PubMed): 15104534

Reaction 28: Gene expression
Product: ID2
Positive regulators: HIF1A/ARNT [nucleus]
Evidence (PubMed): 15252039

Reaction 29: Gene expression
Product: NDRG1
Positive regulators: HIF1A/ARNT [nucleus]
Evidence (PubMed): 14645546

Reaction 30: Gene expression
Product: RORA4
Positive regulators: HIF1A/ARNT [nucleus]
Evidence (PubMed): 14742449

Reaction 31: Gene expression
Product: ALDOA
Positive regulators: HIF1A/ARNT [nucleus]
Evidence (PubMed): 9436976, 14645546, 8955077, 8816435

Reaction 32: Gene expression
Product: ET1 (EDN1)
Positive regulators: HIF1A/ARNT [nucleus] | JUN/FOS | Cbp/p300 | GATA2
Where:
  JUN/FOS = complex of Jun, Fos
Evidence (PubMed): 11278891

Reaction 33: Gene expression
Product: ABCG2
Positive regulators: HIF1A/ARNT [nucleus]
Evidence (PubMed): 15044468

Reaction 34: Gene expression
Product: PKM
Positive regulators: HIF1A/ARNT [nucleus]
Evidence (PubMed): 9436976, 14645546

Reaction 35: Gene expression
Product: TF
Positive regulators: HIF1A/ARNT [nucleus]
Evidence (PubMed): 9242677

Reaction 36: Gene expression
Product: MDR1 (ABCB1)
Positive regulators: HIF1A/ARNT [nucleus] | SP1 [nucleus]
Evidence (PubMed): 12067980

Reaction 37: Gene expression
Product: FURIN
Positive regulators: HIF1A/ARNT [nucleus]
Evidence (PubMed): 15611046

Reaction 38: Gene expression
Product: EPO
Compartment: extracellular region
Positive regulators: HIF1A/ARNT [nucleus] | TIF2 (NCOA2) [nucleus]
Evidence (PubMed): 8408001, 10594042

Reaction 39: Gene expression
Product: PGK1
Positive regulators: HIF1A/ARNT [nucleus]
Evidence (PubMed): 10353251, 9436976, 14645546

Reaction 40: Gene expression
Product: IGFBP1
Positive regulators: HIF1A/ARNT [nucleus]
Evidence (PubMed): 9707622

Reaction 41: Gene expression
Product: ENO1
Positive regulators: HIF1A/ARNT [nucleus]
Evidence (PubMed): 9436976, 8955077

Reaction 42: Gene expression
Product: TFF3
Positive regulators: HIF1A/ARNT [nucleus]
Evidence (PubMed): 11342587

Reaction 43: Gene expression
Product: GLUT3 (SLC2A3)
Positive regulators: HIF1A/ARNT [nucleus]
Evidence (PubMed): 9436976

Reaction 44: Gene expression
Product: CXCR4
Positive regulators: HIF1A/ARNT [nucleus]
Evidence (PubMed): 13679920

Reaction 45: Gene expression
Product: TfR (TFRC)
Positive regulators: HIF1A/ARNT [nucleus]
Evidence (PubMed): 10446188

Reaction 46: Gene expression
Product: TERT
Positive regulators: HIF1A/ARNT [nucleus]
Evidence (PubMed): 15199161

Reaction 47: Gene expression
Product: NOS2
Positive regulators: HIF1A/ARNT [nucleus]
Evidence (PubMed): 9486205

Reaction 48: Gene expression
Product: BNIP3
Positive regulators: HIF1A/ARNT [nucleus]
Evidence (PubMed): 12879018

Reaction 49: Gene expression
Product: FECH
Positive regulators: HIF1A/ARNT [nucleus]
Evidence (PubMed): 15312748

Reaction 50: Gene expression
Product: PGM1
Positive regulators: HIF1A/ARNT [nucleus]
Evidence (PubMed): 14645546

Reaction 51: Gene expression
Product: PAI-1 (SERPINE1)
Positive regulators: HIF1A/ARNT [nucleus]
Evidence (PubMed): 11877282

Reaction 52: Gene expression
Product: HMOX1
Positive regulators: HIF1A/ARNT [nucleus]
Evidence (PubMed): 9038135

Reaction 53: Gene expression
Product: EPO
Compartment: extracellular region
Positive regulators: HIF1A/JAB1 {active} [nucleus]
Where:
  HIF1A/JAB1 {active} = complex of HIF1A, JAB1 (COPS5)
Evidence (PubMed): 11707426

Reaction 54: Gene expression
Product: ETS1
Positive regulators: HIF1A/ARNT [nucleus]
Evidence (PubMed): 11708773

Reaction 55: Gene expression
Product: DEC2 (BHLHE41)
Positive regulators: HIF1A/ARNT [nucleus]
Evidence (PubMed): 12354771

Reaction 56: Gene expression
Product: CP
Positive regulators: HIF1A/ARNT [nucleus]
Evidence (PubMed): 10777486

Reaction 57: Gene expression
Product: MCL1
Positive regulators: HIF1A/ARNT [nucleus]
Evidence (PubMed): 15611089

Members (67): ABCB1, ABCG2, ADM, AKT1, ALDOA, ARNT, BHLHE40, BHLHE41, BNIP3, CA9, CITED2, COPS5, CP, CREB1, CREBBP, CXCL12, CXCR4, EDN1, EGLN1, EGLN3, ENG, ENO1, EP300, EPO, ETS1, FECH, FOS, FURIN, GATA2, GCK, HDAC7, HIF1A, HK1, HK2, HMOX1, HNF4A, ID2, IGFBP1, ITGB2, JUN, LDHA, LEP, MCL1, NCOA1, NCOA2, NDRG1, NOS2, NPM1, NT5E, PFKFB3, PFKL, PGK1, PGM1, PKM, PLIN2, RORA, SERPINE1, SLC2A1, SLC2A3, SMAD3, SMAD4, SP1, TERT, TF, TFF3, TFRC, VEGFA